EC 3.5.4.23: blasticidin-S deaminase

Reaction catalysed:
- blasticidin S + H2O + H(+) = deaminohydroxyblasticidin S + NH4(+)
Comments:
- Catalyzes the deamination of the cytosine group of the antibiotics blasticidin S, cytomycin and acetylblasticidin S.
Class: Hydrolases (EC 3.-.-.-) > Acting on carbon-nitrogen bonds, other than peptide bonds (EC 3.5.-.-) > In cyclic amidines (EC 3.5.4.-)
Rhea reactions: blasticidin S + H2O + H(+) = deaminohydroxyblasticidin S + NH4(+) (RHEA:10148)
Cofactors recorded on its proteins: Zn(2+) (4)

Swiss-Prot proteins (4 in 4 organisms):
- Aspergillus terreus: bsd (P0C2P0)
- Aspergillus terreus (strain NIH 2624 / FGSC A1156): bsd (P0C2P1)
- Bacillus cereus: bsr (P33967)
- Coccidioides immitis (strain RS) (Valley fever fungus): CIMG_08654 (P0CI02)
